# Membrane spanning 4-domains
Organism: Homo sapiens
Source: HGNC, mainclass

Members (18):
1. MS4A1, MS4A10, MS4A12, MS4A13, MS4A14, MS4A15, MS4A18, MS4A2, MS4A3, MS4A4A, MS4A4E, MS4A5, MS4A6A, MS4A6E, MS4A7, MS4A8, TMEM176A, TMEM176B